A human gene variant entry

[Variations]
- mutations; OmimVar: 217050

[Networks]
- Complement cascade (nt06513)

[Diseases]
- Late complement pathway defects (H00103)

The variant described above: C6 mutation
KEGG variant 729v1, Homo sapiens
Type: Loss of function
Gene: C6  complement component C6 precursor

[References]
- Nishizaka H et al. Molecular bases for inherited human complement component C6 deficiency in two unrelated individuals. J Immunol 156:2309-15 (1996) PMID:8690922
